PERP: pathway-derived functional interactions
Reactome functional interaction network. Organism: Homo sapiens.

PERP is acted on by [expression control] EP300, MEF2A, MEF2C, NFKB1, RAD21, SRF.
PERP is functionally linked, without direction, to [same complex, shared input] DSC1, DSC2, DSC3, DSG1, DSG2, DSG3, DSG4, DSP, JUP, PKP1, PKP2, PKP3, PKP4.